Organism: Homo sapiens

Regulation collected from pathway and interaction resources:
- KATNAL2 (Katanin p60 ATPase-containing subunit A-like 2) inhibits [this gene product] [SIGNOR; PMID 29136647]
- NUMA1 (Nuclear mitotic apparatus protein 1) activates [this gene product] [SIGNOR; PMID 11956313]
- FOXP3 (Forkhead box protein P3) regulates transcription of [this gene product] [HTRIdb; PMID 20554955]
- MYC (Myc proto-oncogene protein) regulates transcription of [this gene product] [ENCODE-proximal, HTRIdb; PMID 18414489]

Intercellular roles and location: intracellular

Target: TUBD1
Identifier: Q9UJT1
Protein name: Tubulin delta chain